myo-inositol-hexakisphosphate 4-phosphohydrolase
KEGG reaction R03372

Equation:
Phytic acid + H2O <=> Inositol 1,2,3,5,6-pentakisphosphate + Orthophosphate

Compounds:
- H2O (C00001, H2O)
- Orthophosphate (C00009, H3PO4)
- Phytic acid (C01204, C6H18O24P6)
- Inositol 1,2,3,5,6-pentakisphosphate (C04579, C6H17O21P5)

Substrate-product pairs:
- Phytic acid / Inositol 1,2,3,5,6-pentakisphosphate (RC00078)

Pathways:
- Inositol phosphate metabolism (map00562)
- Metabolic pathways (map01100)

Enzymes:
- 4-phytase (EC 3.1.3.26)

Orthologs:
- 4-phytase / acid phosphatase (appA, K01093): E. coli appA

Cross-references:
- RHEA: 20963
